DeoR family transcriptional regulator, galactitol utilization operon repressor
KEGG ortholog K02436
Symbol: gatR

## Functional classification
- KEGG Orthology (KO) > Brite Hierarchies > Protein families: genetic information processing > Transcription factors
- Transcription factors > Prokaryotic type > Helix-turn-helix > DeoR family

## Cross-references
- COG: COG1349
